Possible Mus musculus genes, matched automatically to the figure's text: Vip, ac, ras, Apk

Caption: VIP/VPAC receptors’ axis signaling pathways. VIP/VPAC receptors’ binding activates a cAMP-dependent signaling pathway mediated by the induction of AC (black arrows). Then, cAMP activates PKA, which in turn induces nuclear translocation of CREB (black arrows). Besides, PKA inhibits the activation of pro-inflammatory transcription factors such as AP-1, IRF, or NFκB (black cross). Additionally, cAMP in a PKA-independent way simulates EPAC (black arrows). This second messenger induces anti-inflammatory transcription factors. VPAC receptors can also activate PLC and PI3K (black arrows). Both signaling pathways produce the nuclear translocation of anti-inflammatory transcription factors. These receptors can also interact with accessory RAMPs, modulating the canonical signaling pathways (dark green arrow). Furthermore, VPAC1 is able to translocate to the nucleus by the interaction with GRKs (blue arrows). Inflammatory stimuli activate signaling pathways (light green arrows).
Paper: A Clinical Approach for the Use of VIP Axis in Inflammatory and Autoimmune Diseases. Carmen Martínez, et al. Int J Mol Sci. 2020 Jan;21(1):65. PMC6982157, F1
Pathway figure: VIP/VPAC receptors’ axis signaling pathways
